Pathway: AMP biosynthesis via salvage pathway
Organism: Shewanella denitrificans (strain OS217 / ATCC BAA-1090 / DSM 15013)

Class: Purine metabolism

Sub-pathway: AMP from ADP
Step 1 of 1: Adenylate kinase, gene adk (Sden_1430), UniProt Q12PB0, EC 2.7.4.3
  AMP + ATP = 2 ADP [RHEA:12973]
  Location: Cytoplasm
  Evidence for the pathway: by sequence model

Sub-pathway: AMP from adenine
Step 1 of 1: Adenine phosphoribosyltransferase, gene apt (Sden_2382), UniProt Q12LL4, EC 2.4.2.7
  AMP + diphosphate = 5-phospho-alpha-D-ribose 1-diphosphate + adenine [RHEA:16609]
  Location: Cytoplasm
  Evidence for the pathway: by sequence model
